Central role of ferritin in ferroptotic cell death (explained in the text)
A fistful of iron: ferritin as a vulnerability point of the brain cancers. Fabien Segui, et al. Cell Death Dis. 2026 Dec;17(1). PMC13172039, F1

Ferroptosis is an iron-dependent form of cell death characterized by the accumulation of lipid hydroperoxides in cell membranes. In the cell, iron exists as either a free active ferrous ion (Fe2+) or stored as a ferric ion (Fe3+). Fe2+ ions interact with reactive oxygen species (ROS), such as hydrogen peroxide (H2O2), or lipid hydroperoxides (LOOH), in the process known as the Fenton reaction. This interaction gives rise to lipid hydroperoxyl radicals (LOO•) and if these propagate throughout the membrane compartment, it leads to the loss of membrane integrity, which inevitably results in cell swelling, membrane rupture and death. Given that ferroptosis is a form of non-programmed cell death, it poses significant risks to cells if it is not meticulously regulated. To reduce this phenomenon, antioxidant pathways can remove lipid hydroperoxides by reducing them to non-toxic lipid alcohols. One of the key antioxidant pathways involves the solute carrier family 7 member 11 (SLC7A11, also known as xCT). This transporter facilitates the entry of cystine into the cell in exchange for glutamate. Once inside, cystine is reduced to cysteine, which serves as a precursor for the synthesis of glutathione (GSH). GSH is a crucial cofactor for glutathione peroxidase 4 (GPx4), an enzyme that prevents the formation of lipid radicals by converting lipid hydroperoxides into non-toxic lipid alcohols, thereby limiting the propagation of lipid hydroperoxides and reducing ferroptosis. There are also glutathione-independent pathways, such as the ferroptosis suppressor protein 1 (FSP1), formerly known as apoptosis-inducing factor mitochondrial 2 (AIFM2). FSP1 uses NADP + /NADPH to reduce coenzyme Q10 (CoQ10) or vitamin K to their respective hydroquinone, CoQ10H2 and vitamin K hydroquinone. These compounds act to neutralize free radicals, thereby reducing lipid hydroperoxides in membranes. Another significant pathway involves GTP cyclohydrolase 1 (GCH1), which generates tetrahydrobiopterin (BH4), a reducing agent that helps remodel lipids and prevent PUFA depletion, thereby inhibiting ferroptosis. In contrast, ferritin can act as a buffering mechanism to store free iron and thus reduce the amount of reactive oxygen species generated by the Fenton reaction. BH2 dihydrobiopterin, CD98 cluster of fifferentiation 98, Cys cysteine, CYT C cytochrome c, DHFR dihydrofolate reductase, Glu glutamate, GSR glutathione reductase, GSSG oxidized glutathione (glutathione disulfide), GTP guanosine triphosphate, NADP⁺ nicotinamide adenine dinucleotide phosphate (oxidized form), NADPH nicotinamide adenine dinucleotide phosphate (reduced form), OXPHOS oxidative phosphorylation, PUFA polyunsaturated fatty acid, STEAP3 six-transmembrane epithelial antigen of prostate 3, TF transferrin, TFR1 transferrin receptor 1. Created with BioRender.com

Automatic matches of the figure's words to Homo sapiens gene names (unchecked): TF, STEAP3, GCH1, GSR, GPX4, DHFR
